Heme O biosynthesis in Thermoplasma acidophilum (strain ATCC 25905 / DSM 1728 / JCM 9062 / NBRC 15155 / AMRC-C165)

Class: Porphyrin-containing compound metabolism

Sub-pathway: heme O from protoheme
Step 1 of 1: Protoheme IX farnesyltransferase, gene ctaB (Ta0435), UniProt Q9HL05, EC 2.5.1.141
  heme b + (2E,6E)-farnesyl diphosphate + H2O = Fe(II)-heme o + diphosphate [RHEA:28070]
  Location: Cell membrane; Multi-pass membrane protein
  Function: Converts heme B (protoheme IX) to heme O by substitution of the vinyl group on carbon 2 of heme B porphyrin ring with a hydroxyethyl farnesyl side group.
  Evidence for the pathway: by sequence model
